Organism: Dictyostelium discoideum (Social amoeba)

Member: Fructose-1,6-bisphosphatase, gene fbp, UniProt Q6RYT0, EC 3.1.3.11
  beta-D-fructose 1,6-bisphosphate + H2O = beta-D-fructose 6-phosphate + phosphate [RHEA:11064]
  Cofactors: Mg(2+)
Member: Phosphoenolpyruvate carboxykinase [GTP], mitochondrial, gene pck2, UniProt Q869Z4, EC 4.1.1.32
  oxaloacetate + GTP => phosphoenolpyruvate + GDP + CO2 [RHEA:10388]
  Cofactors: Mn(2+)
  Location: Mitochondrion
  Function: Mitochondrial phosphoenolpyruvate carboxykinase that catalyzes the conversion of oxaloacetate (OAA) to phosphoenolpyruvate (PEP), the rate-limiting step in the metabolic pathway that produces glucose from lactate and other precursors derived from the citric acid cycle.
  Evidence for the pathway: by similarity
Member: Phosphoenolpyruvate carboxykinase (ATP), gene pckA, UniProt Q75JD5, EC 4.1.1.49
  oxaloacetate + ATP = phosphoenolpyruvate + ADP + CO2 [RHEA:18617]
Member: L-serine dehydratase, gene sds, UniProt Q86B06, EC 4.3.1.17
  L-serine = pyruvate + NH4(+) [RHEA:19169]
  Cofactors: pyridoxal 5'-phosphate
  Location: Cytoplasm
Member: Triosephosphate isomerase, gene tpiA, UniProt Q869R8, EC 5.3.1.1
  D-glyceraldehyde 3-phosphate = dihydroxyacetone phosphate [RHEA:18585]

Pathway: gluconeogenesis (carbohydrate biosynthesis) in Dictyostelium discoideum (Social amoeba).
